NADPH (part 3 of 4)
KEGG compound C00005

## Reactions
* Tetradecanoyl-CoA + NADPH + H+ + Oxygen <=> (E)-11-Tetradecenoyl-CoA + NADP+ + 2 H2O (R07216)
* Tetradecanoyl-CoA + NADPH + H+ + Oxygen <=> (Z)-11-Tetradecenoyl-CoA + NADP+ + 2 H2O (R07217)
* S-Adenosyl-L-methionine + Palmatine + 2 NADPH <=> S-Adenosyl-L-homocysteine + Corydaline + 2 NADP+ (R07241, EC 2.1.1.147)
* 9 Malonyl-CoA + 11 NADPH + 10 H+ + S-Adenosyl-L-methionine + Acyl-carrier protein <=> Dihydromonacolin L-[acyl-carrier protein] + 9 CoA + 9 CO2 + 11 NADP+ + S-Adenosyl-L-homocysteine + 6 H2O (R07251, EC 2.3.1.161)
* Acetyl-CoA + 3 Malonyl-CoA + NADPH + H+ <=> 6-Methylsalicylate + 4 CoA + 3 CO2 + NADP+ + H2O (R07253, EC 2.3.1.165)
* Alcohol + NADP+ <=> Aldehyde + NADPH + H+ (R07328, EC 1.1.1.2, 1.1.1.71)
* D-Sorbitol + NADP+ <=> L-Sorbose + NADPH + H+ (R07346, EC 1.1.1.289)
* n-Alkanal + NADP+ <=> Alk-2-enal + NADPH + H+ (R07350, EC 1.3.1.102, 1.3.1.74)
* (2R,3R)-Flavan-3-ol + 2 NADP+ <=> Anthocyanidin with a 3-hydroxy group + 2 NADPH + H+ (R07352, EC 1.3.1.77)
* Tetrahydropteridine + NADP+ <=> Dihydropteridine + NADPH + H+ (R07355, EC 1.5.1.34)
* NADPH + H+ + Quinone <=> NADP+ + Hydroquinone (R07359, EC 1.6.5.10, 1.6.5.2)
* Senecionine + NADPH + H+ + Oxygen <=> Senecionine N-oxide + NADP+ + H2O (R07373, EC 1.14.13.101)
* L-Aspartate + NADP+ <=> Iminoaspartate + NADPH + H+ (R07407, EC 1.4.1.21)
* gamma-Glutamyl-gamma-aminobutyraldehyde + NADP+ + H2O <=> 4-(L-gamma-Glutamylamino)butanoate + NADPH + H+ (R07418, EC 1.2.1.99)
* Campest-4-en-3-one + NADPH + H+ <=> 5alpha-Campestan-3-one + NADP+ (R07429, EC 1.3.1.22)
* 6-Oxocampestanol + Oxygen + NADPH <=> Cathasterone + NADP+ + H2O (R07430, EC 1.14.13.-)
* 4-Hydroxycinnamyl aldehyde + NADPH + H+ <=> 4-Coumaryl alcohol + NADP+ (R07437, EC 1.1.1.195)
* Ferulate + NADPH + H+ + Oxygen <=> 5-Hydroxyferulic acid + NADP+ + H2O (R07440, EC 1.14.13.-)
* Sinapoyl aldehyde + NADP+ + H2O <=> Sinapate + NADPH + H+ (R07442, EC 1.2.1.68)
* (22S)-22-Hydroxycampest-4-en-3-one + NADPH + H+ <=> 22alpha-Hydroxy-5alpha-campestan-3-one + NADP+ (R07447, EC 1.3.1.22)
* Typhasterol + NADPH + H+ + Oxygen <=> Castasterone + NADP+ + H2O (R07470, EC 1.14.-.-)
* 6-Deoxotyphasterol + NADPH + H+ + Oxygen <=> 6-Deoxocastasterone + NADP+ + H2O (R07474, EC 1.14.-.-)
* 4alpha-Methyl-5alpha-ergosta-8,14,24(28)-trien-3beta-ol + NADPH + H+ <=> 4alpha-Methylfecosterol + NADP+ (R07483, EC 1.3.1.70)
* Isofucosterol + NADPH + H+ <=> beta-Sitosterol + NADP+ (R07488, EC 1.3.1.-)
* beta-Sitosterol + NADPH + H+ + Oxygen <=> Stigmasterol + NADP+ + 2 H2O (R07489, EC 1.14.19.41)
* 24-Methylenecholesterol + NADPH + H+ <=> Campesterol + NADP+ (R07493, EC 1.3.1.-)
* 4alpha-Methylzymosterol-4-carboxylate + NADP+ <=> 3-Keto-4-methylzymosterol + NADPH + H+ + CO2 (R07494, EC 1.1.1.170)
* 3-Keto-4-methylzymosterol + NADPH + H+ <=> 4alpha-Methylzymosterol + NADP+ (R07495, EC 1.1.1.270)
* Zymosterol + NADPH + H+ <=> 5alpha-Cholest-8-en-3beta-ol + NADP+ (R07498, EC 1.3.1.72)
* 14-Demethyllanosterol + NADPH + H+ <=> 4,4-Dimethyl-5alpha-cholesta-8-en-3beta-ol + NADP+ (R07499, EC 1.3.1.72)
* 5-Dehydroepisterol + NADPH + H+ + Oxygen <=> Ergosta-5,7,22,24(28)-tetraen-3beta-ol + NADP+ + 2 H2O (R07506, EC 1.14.19.41)
* 7-Dehydrodesmosterol + NADPH + H+ <=> 7-Dehydrocholesterol + NADP+ (R07507, EC 1.3.1.72)
* 7-Aminomethyl-7-carbaguanine + 2 NADP+ <=> 7-Cyano-7-carbaguanine + 2 NADPH + 2 H+ (R07605, EC 1.7.1.13)
* 3-Hydroxybenzaldehyde + NADP+ + H2O <=> 3-Hydroxybenzoate + NADPH + H+ (R07666, EC 1.2.1.7)
* L-Galactonate + NADP+ <=> D-Galacturonate + NADPH + H+ (R07676, EC 1.1.1.365, 1.1.1.-)
* Salicylate + NADPH + Oxygen + H+ <=> 2,5-Dihydroxybenzoate + NADP+ + H2O (R07710, EC 1.14.13.172)
* Liquiritigenin + NADPH + H+ + Oxygen <=> 6,7,4'-Trihydroxyflavanone + NADP+ + H2O (R07711, EC 1.14.13.-)
* 7,4'-Dihydroxyflavone + 2 NADPH + 2 H+ + Oxygen <=> 2,7,4'-Trihydroxyisoflavanone + 2 NADP+ + H2O (R07714)
* o-Nitrobenzoate + 2 NADPH + 2 H+ <=> o-Hydroxylaminobenzoate + 2 NADP+ + H2O (R07727, EC 1.7.1.-)
* 2'-Hydroxydihydrodaidzein + NADPH + H+ <=> 3,9-Dihydroxypterocarpan + NADP+ + H2O (R07728)
* (-)-Vestitone + NADPH + H+ <=> 7,2'-Dihydroxy-4'-methoxy-isoflavanol + NADP+ (R07737, EC 1.1.1.348)
* Medicarpin + NADPH + H+ <=> (-)-Vestitol + NADP+ (R07739, EC 1.23.1.-)
* 2',7-Dihydroxy-4',5'-methylenedioxyisoflavone + NADPH + H+ <=> (+)-Sophorol + NADP+ (R07747, EC 1.3.1.45)
* (+)-Sophorol + NADPH + H+ <=> (+)-Maackiain + NADP+ + H2O (R07748)
* 2',7-Dihydroxy-4',5'-methylenedioxyisoflavone + NADPH + H+ <=> (-)-Sophorol + NADP+ (R07751, EC 1.3.1.45)
* (-)-Sophorol + NADPH + H+ <=> (-)-Maackiain + NADP+ + H2O (R07752)
* 3-Oxostearoyl-CoA + NADPH + H+ <=> 3-Hydroxyoctadecanoyl-CoA + NADP+ (R07759, EC 1.1.1.330)
* (2E)-Octadecenoyl-CoA + NADPH + H+ <=> Stearoyl-CoA + NADP+ (R07761, EC 1.3.1.93)
* 3-Oxostearoyl-[acp] + NADPH + H+ <=> (3R)-3-Hydroxyoctadecanoyl-[acyl-carrier protein] + NADP+ (R07763, EC 1.1.1.100, 2.3.1.-)
* Bromoxynil + 2 NADPH + 2 H+ + Oxygen <=> 2,6-Dibromohydroquinone + 2 NADP+ + Hydrogen cyanide + H2O (R07779, EC 1.14.13.50)
* Thiobenzamide + Oxygen + NADPH + H+ <=> Thiobenzamide S-oxide + NADP+ + H2O (R07836, EC 1.14.13.-)
* Thiobenzamide S-oxide + NADPH + H+ + Oxygen <=> Thiobenzamide S,S-dioxide + NADP+ + H2O (R07837, EC 1.14.13.-)
* Caffeine + NADPH + Oxygen + H+ <=> 1,7-Dimethylxanthine + NADP+ + Formaldehyde + H2O (R07939, EC 1.14.13.179, 1.14.14.1)
* Caffeine + NADPH + H+ + Oxygen <=> Theobromine + NADP+ + Formaldehyde + H2O (R07956, EC 1.14.13.178)
* 1,7-Dimethylxanthine + NADPH + H+ + Oxygen <=> 7-Methylxanthine + NADP+ + Formaldehyde + H2O (R07958, EC 1.14.13.178)
* 1,7-Dimethylxanthine + NADPH + H+ + Oxygen <=> 1-Methylxanthine + NADP+ + Formaldehyde + H2O (R07960, EC 1.13.12.-)
* Theobromine + NADPH + H+ + Oxygen <=> 7-Methylxanthine + NADP+ + Formaldehyde + H2O (R07962, EC 1.14.13.179)
* Theobromine + NADPH + H+ + Oxygen <=> 3-Methylxanthine + NADP+ + Formaldehyde + H2O (R07964, EC 1.13.12.-)
* 7-Methylxanthine + NADPH + H+ + Oxygen <=> Xanthine + NADP+ + Formaldehyde + H2O (R07966, EC 1.14.13.128)
* 3-Methylxanthine + NADPH + H+ + Oxygen <=> Xanthine + NADP+ + Formaldehyde + H2O (R07968, EC 1.14.13.179)
* 1-Methylxanthine + NADPH + H+ + Oxygen <=> Xanthine + NADP+ + Formaldehyde + H2O (R07970, EC 1.14.13.178)
* Caffeine + NADPH + H+ + Oxygen <=> Theophylline + NADP+ + Formaldehyde + H2O (R07972, EC 1.13.12.-)
* Theophylline + NADPH + H+ + Oxygen <=> 3-Methylxanthine + NADP+ + Formaldehyde + H2O (R07974, EC 1.14.13.178)
* Theophylline + NADPH + H+ + Oxygen <=> 1-Methylxanthine + NADP+ + Formaldehyde + H2O (R07976, EC 1.14.13.179)
* 5-Deoxyleucopelargonidin + NADP+ <=> Garbanzol + NADPH + H+ (R07998, EC 1.1.1.219)
* Fisetinidol-4beta-ol + NADP+ <=> Fustin + NADPH + H+ (R07999, EC 1.1.1.219)
* Trinitrotoluene + 2 NADPH + 2 H+ <=> 4-Hydroxylamino-2,6-dinitrotoluene + 2 NADP+ + H2O (R08014, EC 1.-.-.-)
* 4-Hydroxylamino-2,6-dinitrotoluene + 2 NADPH + 2 H+ <=> 2,4-Dihydroxylamino-6-nitrotoluene + 2 NADP+ + H2O (R08015, EC 1.7.1.-)
* 2,4-Dihydroxylamino-6-nitrotoluene + NADPH + H+ <=> 4-Amino-2-hydroxylamino-6-nitrotoluene + NADP+ + H2O (R08016, EC 1.7.1.-)
* 4-Hydroxylamino-2,6-dinitrotoluene + NADPH + H+ <=> 4-Amino-2,6-dinitrotoluene + NADP+ + H2O (R08019, EC 1.7.1.-)
* 5,10-Methylenetetrahydromethanopterin + NADP+ <=> 5,10-Methenyltetrahydromethanopterin + NADPH (R08059, EC 1.5.1.-)
* Nerol + NADP+ <=> cis-Citral + NADPH + H+ (R08083, EC 1.1.1.183)
* beta-Citronellol + NADP+ <=> (R)-(+)-Citronellal + NADPH + H+ (R08084, EC 1.1.1.183)
* (-)-Citronellol + NADP+ <=> (S)-(-)-Citronellal + NADPH + H+ (R08085, EC 1.1.1.183)
* Indole-3-acetaldehyde oxime + L-Cysteine + NADPH + Oxygen + H+ <=> S-(Indolylmethylthiohydroximoyl)-L-cysteine + NADP+ + 2 H2O (R08168, EC 1.14.14.45)
* 1,5-Anhydro-D-mannitol + NADP+ <=> 1,5-Anhydro-D-fructose + NADPH + H+ (R08194, EC 1.1.1.292)
* Chlorophyllide + Oxygen + NADPH + H+ <=> 7(1)-Hydroxychlorophyllide a + H2O + NADP+ (R08203, EC 1.14.13.122)
* 7(1)-Hydroxychlorophyllide a + Oxygen + NADPH + H+ <=> Chlorophyllide b + 2 H2O + NADP+ (R08204, EC 1.14.13.122)
* Androstenedione + NADPH + H+ + Oxygen <=> Testololactone + NADP+ + H2O (R08205, EC 1.14.13.54)
* 17alpha-Hydroxyprogesterone + NADPH + H+ + Oxygen <=> Androstenedione + Acetate + NADP+ + H2O (R08206, EC 1.14.13.54)
* Tetrahydrobiopterin + 2 NADP+ <=> 6-Pyruvoyltetrahydropterin + 2 NADPH + 2 H+ (R08208, EC 1.1.1.153)
* 5-FU + NADPH + H+ <=> 5,6-Dihydro-5-fluorouracil + NADP+ (R08226, EC 1.3.1.2)
* Tamoxifen + Oxygen + NADPH + H+ <=> Tamoxifen N-oxide + NADP+ + H2O (R08266, EC 1.14.13.8)
* Tamoxifen + NADPH + Oxygen + H+ <=> Hydroxytamoxifen + NADP+ + H2O (R08267, EC 1.14.14.1, 1.14.14.-)
* N-Desmethyltamoxifen + NADPH + Oxygen + H+ <=> Endoxifen + NADP+ + H2O (R08270, EC 1.14.14.1)
* Tamoxifen + NADPH + Oxygen + H+ <=> alpha-Hydroxytamoxifen + NADP+ + H2O (R08271, EC 1.14.14.-)
* N-Desmethyltamoxifen + NADPH + H+ + Oxygen <=> alpha-Hydroxy-N-desmethyltamoxifen + H2O + NADP+ (R08274, EC 1.14.14.-)
* Cyclophosphamide + NADPH + H+ + Oxygen <=> 4-Hydroxycyclophosphamide + NADP+ + H2O (R08275, EC 1.14.14.-)
* Aldophosphamide + NADP+ + H2O <=> Carboxyphosphamide + NADPH + H+ (R08283, EC 1.2.1.5)
* Ifosfamide + NADPH + H+ + Oxygen <=> 4-Hydroxyifosfamide + NADP+ + H2O (R08285, EC 1.14.14.-)
* Lidocaine + NADPH + Oxygen + H+ <=> 3-Hydroxylidocaine + NADP+ + H2O (R08294, EC 1.14.14.1, 1.14.14.-)
* Felbamate + NADPH + H+ + Oxygen <=> p-Hydroxyfelbamate + NADP+ + H2O (R08303, EC 1.14.14.-)
* Felbamate + NADPH + H+ + Oxygen <=> 2-Hydroxyfelbamate + NADP+ + H2O (R08304, EC 1.14.14.-)
* Carbamazepine + NADPH + H+ + Oxygen <=> Carbamazepine-10,11-epoxide + NADP+ + H2O (R08312, EC 1.14.14.1, 1.14.14.-)
* Carbamazepine + NADPH + H+ + Oxygen <=> 3-Hydroxycarbamazepine + NADP+ + H2O (R08313, EC 1.14.14.-)
* Valproic acid + NADPH + H+ + Oxygen <=> 4-Hydroxyvalproic acid + NADP+ + H2O (R08325, EC 1.14.14.-)
* Valproic acid + NADPH + H+ + Oxygen <=> 5-Hydroxyvalproic acid + NADP+ + H2O (R08326, EC 1.14.14.-)
* Valproic acid + NADPH + H+ + Oxygen <=> 3-Hydroxyvalproic acid + NADP+ + H2O (R08327, EC 1.14.14.-)
* Bis(glutathionyl)spermine + NADP+ <=> Bis(glutathionyl)spermine disulfide + NADPH + H+ (R08356, EC 1.8.1.12)
* Homotrypanothione + NADP+ <=> Homotrypanothione disulfide + NADPH + H+ (R08357, EC 1.8.1.12)
* Retinol + NADP+ <=> Retinal + NADPH + H+ (R08379, EC 1.1.1.300, 1.1.1.-)
* 11-cis-Retinol + NADP+ <=> 11-cis-Retinal + NADPH + H+ (R08380, EC 1.1.1.-)
* 9-cis-Retinol + NADP+ <=> 9-cis-Retinal + NADPH + H+ (R08383, EC 1.1.1.-)
* Retinoate + NADPH + H+ + Oxygen <=> all-trans-5,6-Epoxyretinoic acid + NADP+ + H2O (R08391, EC 1.14.14.1, 1.14.14.-)
* N-Demethylnarwedine + NADPH <=> Norgalanthamine + NADP+ (R08442, EC 1.1.1.-)
* (S)-Autumnaline + NADPH + Oxygen + H+ <=> Isoandrocymbine + NADP+ + 2 H2O (R08448, EC 1.14.21.-)
* Cinchoninone + NADPH + H+ <=> Cinchonine + NADP+ (R08492)
* Quinidinone + NADPH + H+ <=> Quinidine + NADP+ (R08494)
* (6E)-8-Hydroxygeraniol + 2 NADP+ <=> (6E)-8-Oxogeranial + 2 NADPH + 2 H+ (R08499, EC 1.1.1.324)
* gamma-Coniceine + NADPH + H+ <=> Coniine + NADP+ (R08510, EC 1.5.1.-)
* NADPH + 2 Ferricytochrome b5 <=> NADP+ + 2 Ferrocytochrome b5 (R08539, EC 1.6.2.4)
* [Oxidized NADPH---hemoprotein reductase] + NADPH + H+ <=> [Reduced NADPH---hemoprotein reductase] + NADP+ (R08551, EC 1.6.2.4)
* Choline + NADP+ <=> Betaine aldehyde + NADPH + H+ (R08558, EC 1.1.1.1)
* Cinchoninone + NADPH + H+ <=> Cinchonidine + NADP+ (R08561)
* Quinidinone + NADPH + H+ <=> Quinine + NADP+ (R08562)
* Cinchonidinone + NADPH + H+ <=> Cinchonidine + NADP+ (R08563)
* D-Threitol + NADP+ <=> D-Erythrulose + NADPH + H+ (R08573, EC 1.1.1.162)
* Tryptamine + Oxygen + NADPH <=> N-Hydroxyl-tryptamine + H2O + NADP+ (R08604, EC 1.14.13.-)
* Indole-3-acetaldehyde oxime + NADPH + Oxygen + H+ <=> Indole-3-acetaldoxime N-oxide + NADP+ + H2O (R08607, EC 1.14.14.45, 1.14.-.-)
* D-Fructose + NADP+ <=> 5-Dehydro-D-fructose + NADPH + H+ (R08651, EC 1.1.1.124)
* (Z)-Phenylacetaldehyde oxime + L-Cysteine + NADPH + Oxygen + H+ <=> S-(Phenylacetothiohydroximoyl)-L-cysteine + NADP+ + 2 H2O (R08653, EC 1.14.-.-)
* L-Homophenylalanine + 2 Oxygen + 2 NADPH + 2 H+ <=> 3-Phenylpropionaldoxim + 2 NADP+ + CO2 + 3 H2O (R08655, EC 1.14.13.-)
* (Z)-4-Hydroxyphenylacetaldehyde oxime + Oxygen + NADPH + L-Cysteine + H+ <=> S-(Hydroxyphenylacetothiohydroximoyl)-L-cysteine + NADP+ + 2 H2O (R08659, EC 1.14.-.-)
* L-Leucine + 2 Oxygen + 2 NADPH + 2 H+ <=> 3-Methylbutyraldehyde oxime + 3 H2O + 2 NADP+ + CO2 (R08664, EC 1.14.13.-)
* Amino acid + 2 Oxygen + 2 NADPH + 2 H+ <=> Aldoxime + 2 NADP+ + 3 H2O + CO2 (R08684, EC 1.14.13.-)
* Aldoxime + NADPH + Oxygen + L-Cysteine + H+ <=> S-Alkyl-thiohydroximate + NADP+ + 2 H2O (R08685, EC 1.14.-.-)
* UDP-4-keto-rhamnose + NADPH + H+ <=> UDP-L-rhamnose + NADP+ (R08705, EC 1.1.1.-)
* CDP-4-dehydro-3,6-dideoxy-D-glucose epimer + NADPH + H+ <=> CDP-ascarylose + NADP+ (R08710, EC 1.1.1.-)
* CDP-4-dehydro-3,6-dideoxy-D-glucose + NADPH + H+ <=> CDP-abequose + NADP+ (R08711, EC 1.1.1.341, 4.2.1.-)
* 7alpha,26-Dihydroxy-4-cholesten-3-one + 2 Oxygen + 2 NADPH + 2 H+ <=> 7alpha-Hydroxy-3-oxo-4-cholestenoate + 2 NADP+ + 3 H2O (R08725)
* Cholest-5-ene-3beta,26-diol + 2 Oxygen + 2 NADPH + 2 H+ <=> 3beta-Hydroxy-5-cholestenoate + 2 NADP+ + 3 H2O (R08726)
* 3beta-Hydroxy-5-cholestenoate + Oxygen + NADPH + H+ <=> 3beta,7alpha-Dihydroxy-5-cholestenoate + NADP+ + H2O (R08727, EC 1.14.14.29)
* Geranylgeranyl diphosphate + NADPH + H+ <=> Dihydrogeranylgeranyl diphosphate + NADP+ (R08754, EC 1.3.1.-)
* Dihydrogeranylgeranyl diphosphate + NADPH + H+ <=> Tetrahydrogeranylgeranyl diphosphate + NADP+ (R08755, EC 1.3.1.-)
* Tetrahydrogeranylgeranyl diphosphate + NADPH + H+ <=> Phytyl diphosphate + NADP+ (R08756, EC 1.3.1.-)
* 2-Polyprenylphenol + NADPH + H+ + Oxygen <=> 2-Polyprenyl-6-hydroxyphenol + NADP+ + H2O (R08768, EC 1.14.13.240, 1.14.13.-)
* Benzoate + NADPH + Oxygen <=> Salicylate + NADP+ + H2O (R08838, EC 1.14.13.-)
* Phosphonoacetaldehyde + NADPH + H+ <=> 2-Hydroxyethylphosphonate + NADP+ (R08861)
* 2-Dehydro-L-idonate + NADP+ <=> 2,5-Didehydro-D-gluconate + NADPH + H+ (R08878, EC 1.1.1.274, 1.1.1.346)
* 5-Dehydro-D-gluconate + NADP+ <=> 2,5-Didehydro-D-gluconate + NADPH + H+ (R08879, EC 1.1.1.215)
* L-Idonate + NADP+ <=> 2-Dehydro-L-idonate + NADPH + H+ (R08880, EC 1.1.1.215)
* 7(1)-Hydroxychlorophyllide a + NADP+ <=> Chlorophyllide b + NADPH + H+ (R08915, EC 1.1.1.294)
* 3beta-Hydroxy-9beta-pimara-7,15-diene-19,6beta-olide + NADP+ <=> Momilactone A + NADPH + H+ (R08917, EC 1.1.1.295)
* (-)-Menthone + NADPH + H+ + Oxygen <=> (4R,7S)-7-Isopropyl-4-methyloxepan-2-one + NADP+ + H2O (R08925, EC 1.14.13.105)
* dTDP-L-rhamnose + NADP+ <=> dTDP-4-oxo-6-deoxy-D-glucose + NADPH + H+ (R08935, EC 1.1.1.-)
* Pregnenolone + NADPH + H+ + Oxygen <=> 7alpha-Hydroxypregnenolone + NADP+ + H2O (R08943, EC 1.14.14.29)
* 11-Deoxycorticosterone + NADPH + H+ <=> 5alpha-Dihydrodeoxycorticosterone + NADP+ (R08954, EC 1.3.1.22)
* 5alpha-Dihydrodeoxycorticosterone + NADPH + H+ <=> Allotetrahydrodeoxycorticosterone + NADP+ (R08955, EC 1.1.1.213)
* 5alpha-Pregnane-3,20-dione + NADPH + H+ <=> Allopregnanolone + NADP+ (R08957, EC 1.1.1.213)
* 5alpha-Pregnan-20alpha-ol-3-one + NADP+ <=> 5alpha-Pregnane-3,20-dione + NADPH + H+ (R08958, EC 1.1.1.149)
* 5alpha-Pregnane-3alpha,20alpha-diol + NADP+ <=> Allopregnanolone + NADPH + H+ (R08959, EC 1.1.1.149)
* 5alpha-Pregnan-20alpha-ol-3-one + NADPH + H+ <=> 5alpha-Pregnane-3alpha,20alpha-diol + NADP+ (R08960, EC 1.1.1.213)
* Androstan-3alpha,17beta-diol + NADP+ <=> Dihydrotestosterone + NADPH + H+ (R08963, EC 1.1.1.357, 1.1.1.50)
* 11beta,17beta-Dihydroxy-4-androsten-3-one + NADP+ <=> 11beta-Hydroxyandrost-4-ene-3,17-dione + NADPH + H+ (R08980, EC 1.1.1.62)
* Psoralen + NADPH + Oxygen + H+ <=> Bergaptol + NADP+ + H2O (R08998, EC 1.14.13.-)
* Psoralen + NADPH + Oxygen + H+ <=> Xanthotoxol + NADP+ + H2O (R08999, EC 1.14.14.-)
* 7(1)-Hydroxychlorophyll a + NADP+ <=> Chlorophyll b + NADPH + H+ (R09070, EC 1.1.1.294)
* Putrescine + L-Aspartate 4-semialdehyde + NADPH + H+ <=> Carboxyspermidine + H2O + NADP+ (R09079, EC 1.5.1.43)
* 1,3-Diaminopropane + L-Aspartate 4-semialdehyde + NADPH + H+ <=> Carboxynorspermidine + H2O + NADP+ (R09080, EC 1.5.1.43)
* 1,2,3,4-Tetrachlorobenzene + Oxygen + NADPH + H+ <=> cis-Chlorobenzene dihydrodiol + NADP+ (R09131, EC 1.14.12.-)
* cis-Chlorobenzene dihydrodiol + NADP+ <=> Tetrachlorocatechol + NADPH + H+ (R09133, EC 1.3.1.-)
* 2,3,5-Trichloromaleylacetate + 2 NADPH + 2 H+ <=> 2,4-Dichloro-3-oxoadipate + 2 NADP+ + Hydrochloric acid (R09138, EC 1.3.1.32)
* 6-Methylpretetramide + 2 NADPH + 2 H+ + 2 Oxygen <=> 4-Keto-anhydrotetracycline + 2 NADP+ + 2 H2O (R09190, EC 1.14.13.232, 1.14.13.233)
* 5a,11a-Dehydrotetracycline + NADPH + H+ + Oxygen <=> 5a,11a-Dehydrooxytetracycline + NADP+ + H2O (R09198, EC 1.14.13.234)
* 4-Methyl-5-nitrocatechol + NADPH + Oxygen + H+ <=> 2-Hydroxy-5-methylquinone + NADP+ + Nitrite + H2O (R09234, EC 1.14.13.210)
* 2-Amino-4-nitrotoluene + 3 NADPH + 3 H+ <=> 2,4-Diaminotoluene + 3 NADP+ + 2 H2O (R09240, EC 1.7.1.-)
* 2,4-Dinitrotoluene + 3 NADPH + 3 H+ <=> 2-Amino-4-nitrotoluene + 3 NADP+ + 2 H2O (R09241, EC 1.7.1.-)
* 2,4-Dinitrotoluene + 3 NADPH + 3 H+ <=> 4-Amino-2-nitrotoluene + 3 NADP+ + 2 H2O (R09242, EC 1.7.1.-)
* 4-Amino-2-nitrotoluene + 3 NADPH + 3 H+ <=> 2,4-Diaminotoluene + 3 NADP+ + 2 H2O (R09243, EC 1.7.1.-)
* 7,9,12-Octaketide intermediate 1 + NADPH + H+ <=> 7,9,12-Octaketide intermediate 2 + NADP+ (R09262, EC 1.1.1.-)
* 7,9,12-Decaketide intermediate 1 + NADPH + H+ <=> 7,9,12-Decaketide intermediate 2 + NADP+ (R09263, EC 1.1.1.-)
* 7,9,12-Decaketide intermediate 4 + NADPH + H+ <=> 7,9,12-Decaketide intermediate 5 + NADP+ (R09264, EC 1.1.1.-)
* 5,5'-Dehydrodivanillate + Oxygen + NADPH + H+ <=> 2,2',3-Trihydroxy-3'-methoxy-5,5'-dicarboxybiphenyl + NADP+ + H2O + Formaldehyde (R09275)
* Succinyl-CoA + NADPH + H+ <=> Succinate semialdehyde + NADP+ + CoA (R09280, EC 1.2.1.76)
* 4-Hydroxybutanoic acid + NADP+ <=> Succinate semialdehyde + H+ + NADPH (R09281, EC 1.1.1.-)
* 3-Hydroxypropanoate + NADP+ <=> 3-Oxopropanoate + NADPH + H+ (R09289, EC 1.1.1.298, 1.1.1.-)
* (2S)-Ethylmalonyl-CoA + NADP+ <=> Crotonoyl-CoA + CO2 + NADPH + H+ (R09291, EC 1.3.1.85)
* Octaketide bicyclic intermediate + NADPH + H+ <=> (S)-Chiral alcohol + NADP+ (R09306, EC 1.1.1.-)
* Octaketide bicyclic intermediate + NADPH + H+ <=> (R)-Chiral alcohol + NADP+ (R09309, EC 1.1.1.-)
* Nogalaviketone + NADPH + H+ <=> Nogalavinone + NADP+ (R09329, EC 1.1.1.-)
* Premithramycin B + NADPH + H+ + Oxygen <=> Mithramycin DK + NADP+ + CO2 (R09353, EC 1.14.13.-)
* 2 NADPH + 2 H+ + Methylselenic acid <=> 2 NADP+ + 2 H2O + Methaneselenol (R09372, EC 1.8.1.9)
* 2,5-Diamino-6-(5-phospho-D-ribosylamino)pyrimidin-4(3H)-one + NADPH + H+ <=> 2,5-Diamino-6-(5-phospho-D-ribitylamino)pyrimidin-4(3H)-one + NADP+ (R09376, EC 1.1.1.302)
* (S)-Limonene + NADPH + Oxygen + H+ <=> (4S)-Limonene-1,2-epoxide + NADP+ + H2O (R09389, EC 1.14.13.107)
* (1R,4S)-1-Hydroxy-2-oxolimonene + NADPH + Oxygen + H+ <=> (4S)-7-Hydroxy-4-isopropenyl-7-methyl-2-oxo-oxepanone + NADP+ + H2O (R09390, EC 1.14.13.105)
* (R)-Limonene + NADPH + Oxygen + H+ <=> Limonene-1,2-epoxide + NADP+ + H2O (R09393, EC 1.14.13.107)
* Aflatoxin B1 + Oxygen + NADPH + H+ <=> Aflatoxin Q1 + H2O + NADP+ (R09404, EC 1.14.14.1, 1.14.14.-)
* Aflatoxin B1 + Oxygen + NADPH + H+ <=> Aflatoxin M1 + H2O + NADP+ (R09405, EC 1.14.14.1)
* Aflatoxin M1 + Oxygen + NADPH + H+ <=> Aflatoxin-M1-8,9-epoxide + H2O + NADP+ (R09406, EC 1.14.14.1)
* Aflatoxin B1 + Oxygen + NADPH + H+ <=> Aflatoxin B1-endo-8,9-epoxide + H2O + NADP+ (R09407, EC 1.14.14.1)
* Aflatoxin B1 + Oxygen + NADPH + H+ <=> Aflatoxin B1-exo-8,9-epoxide + H2O + NADP+ (R09408, EC 1.14.14.1, 1.14.14.-)
* 7,12-Dimethylbenz[a]anthracene + Oxygen + NADPH + H+ <=> 1a,11b-Dihydro-4,9-dimethylbenz[a]anthra[3,4-b]oxirene + H2O + NADP+ (R09416, EC 1.14.14.1)
* trans-3,4-Dihydro-3,4-dihydroxy-7,12-dimethylbenz[a]anthracene + Oxygen + NADPH + H+ <=> (1aalpha,2beta,3alpha,11calpha)-1a,2,3,11c-Tetrahydro-6,11-dimethylbenzo[6,7]phenanthro[3,4-b]oxirene-2,3-diol + H2O + NADP+ (R09418, EC 1.14.14.1)
* 4-(N-Nitrosomethylamino)-1-(3-pyridyl)-1-butanone + NADPH + H+ <=> 4-(Methylnitrosamino)-1-(3-pyridyl)-1-butanol + NADP+ (R09420, EC 1.1.1.146, 1.1.1.184)
* 4-(N-Nitrosomethylamino)-1-(3-pyridyl)-1-butanone + Oxygen + NADPH + H+ <=> 4-[(Hydroxymethyl)nitrosoamino]-1-(3-pyridinyl)-1-butanone + H2O + NADP+ (R09421, EC 1.14.14.1, 1.14.14.-)
* 4-(N-Nitrosomethylamino)-1-(3-pyridyl)-1-butanone + Oxygen + NADPH + H+ <=> 4-Hydroxy-4-(methylnitrosoamino)-1-(3-pyridinyl)-1-butanone + H2O + NADP+ (R09423, EC 1.14.14.1, 1.14.14.-)
* 4-(Methylnitrosamino)-1-(3-pyridyl)-1-butanol + Oxygen + NADPH + H+ <=> 1-(Methylnitrosoamino)-4-(3-pyridinyl)-1,4-butanediol + H2O + NADP+ (R09424, EC 1.14.14.1, 1.14.14.-)
* 4-(Methylnitrosamino)-1-(3-pyridyl)-1-butanol + Oxygen + NADPH + H+ <=> alpha-[3-[(Hydroxymethyl)nitrosoamino]propyl]-3-pyridinemethanol + H2O + NADP+ (R09425, EC 1.14.14.1, 1.14.14.-)
* 7,12-Dimethylbenz[a]anthracene + Oxygen + NADPH + H+ <=> 7-Hydroxymethyl-12-methylbenz[a]anthracene + H2O + NADP+ (R09441, EC 1.14.14.-)
* 7,12-Dimethylbenz[a]anthracene + Oxygen + NADPH + H+ <=> 7,12-Dimethylbenz[a]anthracene 5,6-oxide + H2O + NADP+ (R09442, EC 1.14.14.1)
* 2 Nitric oxide + NADPH + H+ <=> Nitrous oxide + NADP+ + H2O (R09446, EC 1.7.1.14)
* trans-2,3-Dehydroacyl-CoA + NADPH + H+ <=> Long-chain acyl-CoA + NADP+ (R09449, EC 1.3.1.93)
* 9,10-Epoxystearate + NADPH + Oxygen + H+ <=> 9,10-Epoxy-18-hydroxystearate + NADP+ + H2O (R09453, EC 1.14.-.-)
* Docosanoic acid + NADPH + Oxygen + H+ <=> 22-Hydroxydocosanoate + NADP+ + H2O (R09454, EC 1.14.-.-)
* 16-Hydroxypalmitate + NADPH + Oxygen + H+ <=> 10,16-Dihydroxyhexadecanoic acid + NADP+ + H2O (R09460, EC 1.14.-.-)
* 9,10-Dihydroxystearate + NADPH + Oxygen + H+ <=> 9,10,18-Trihydroxystearate + NADP+ + H2O (R09461, EC 1.14.-.-)
* Long-chain acyl-CoA + 2 NADPH + 2 H+ <=> Primary alcohol + 2 NADP+ + CoA (R09470, EC 1.2.1.84)
* Long-chain aldehyde + Acyl-carrier protein + NADP+ <=> Long-chain acyl-[acyl-carrier protein] + NADPH + H+ (R09485, EC 1.2.1.80)
* Carbazole + NADPH + H+ + Oxygen <=> 2'-Aminobiphenyl-2,3-diol + NADP+ (R09512, EC 1.14.12.22)
* FAD + NADPH + H+ <=> FADH2 + NADP+ (R09520, EC 1.5.1.30, 1.5.1.45)
* L-Tyrosine + NADP+ + Iodide <=> 3-Iodo-L-tyrosine + NADPH (R09521, EC 1.21.1.1)
* 3-Iodo-L-tyrosine + NADP+ + Iodide <=> 3,5-Diiodo-L-tyrosine + NADPH (R09522, EC 1.21.1.1)
* 2 Fe2+ + NADP+ + H+ <=> 2 Fe3+ + NADPH (R09541, EC 1.16.1.9)
* 3,4-Didehydroadipyl-CoA semialdehyde + NADP+ + H2O <=> 3,4-Didehydroadipyl-CoA + NADPH + H+ (R09554, EC 1.2.1.77)
* Benzoyl-CoA + NADPH + H+ + Oxygen <=> 2,3-Epoxy-2,3-dihydrobenzoyl-CoA + NADP+ + H2O (R09555, EC 1.14.13.208)
* Sulfoacetaldehyde + CoA + NADP+ <=> Sulfoacetyl-CoA + NADPH + H+ (R09557, EC 1.2.1.81)
* Butanoyl-CoA + NADP+ <=> Crotonoyl-CoA + NADPH + H+ (R09738, EC 1.3.1.86)
* Reduced coenzyme F420 + NADP+ <=> Coenzyme F420 + NADPH + H+ (R09749, EC 1.5.1.40)
* Versicolorone + NADP+ <=> 1'-Hydroxyversicolorone + NADPH + H+ (R09756, EC 1.1.1.353)
* LysW-gamma-L-alpha-aminoadipyl 6-phosphate + NADPH + H+ <=> LysW-gamma-L-alpha-aminoadipate 6-semialdehyde + NADP+ + Orthophosphate (R09777, EC 1.2.1.103)
* Raucaffrinoline + NADP+ <=> Perakine + NADPH + H+ (R09806, EC 1.1.1.317)
* 1-Hydroxy-2-naphthoate + NADPH + H+ + Oxygen <=> Naphthalene-1,2-diol + NADP+ + H2O + CO2 (R09818, EC 1.14.13.135)
* 3-Oxo-5,6-dehydrosuberyl-CoA semialdehyde + NADP+ + H2O <=> 3-Oxo-5,6-dehydrosuberyl-CoA + NADPH + H+ (R09820, EC 1.2.1.91)
* Phenylacetyl-CoA + Oxygen + NADPH + H+ <=> 2-(1,2-Epoxy-1,2-dihydrophenyl)acetyl-CoA + H2O + NADP+ (R09838, EC 1.14.13.149)
* Taxa-4(20),11(12)-dien-5alpha-acetoxy-10beta-ol + Oxygen + NADPH + H+ <=> 10beta,14beta-Dihydroxytaxa-4(20),11-dien-5alpha-yl acetate + NADP+ + H2O (R09867, EC 1.14.13.146)
* (6E)-8-Hydroxygeraniol + NADP+ <=> (6E)-8-Hydroxygeranial + NADPH + H+ (R09926, EC 1.1.1.324)
* (6E)-8-Hydroxygeranial + NADP+ <=> (6E)-8-Oxogeranial + NADPH + H+ (R09927, EC 1.1.1.324)
* (6E)-8-Hydroxygeraniol + NADP+ <=> (6E)-8-Oxogeraniol + NADPH + H+ (R09928, EC 1.1.1.324)
* (6E)-8-Oxogeraniol + NADP+ <=> (6E)-8-Oxogeranial + NADPH + H+ (R09929, EC 1.1.1.324)
* Eugenol + Carboxylate + NADP+ <=> Coniferyl ester + NADPH + H+ (R09930, EC 1.1.1.318)
* Isoeugenol + Acetate + NADP+ <=> Coniferyl acetate + NADPH + H+ (R09931, EC 1.1.1.319)
* (S)-Benzoin + NADP+ <=> Benzil + NADPH + H+ (R09932, EC 1.1.1.320)
* (R)-Benzoin + NADP+ <=> Benzil + NADPH + H+ (R09933, EC 1.1.1.321)
* (+)-Sabinene + NADPH + H+ + Oxygen <=> (+)-cis-Sabinol + NADP+ + H2O (R09935, EC 1.14.13.153)
* scyllo-Inositol + NADP+ <=> 2,4,6/3,5-Pentahydroxycyclohexanone + NADPH + H+ (R09954, EC 1.1.1.371, 1.1.1.-)
* (-)-endo-Fenchol + NADP+ <=> (1S,4R)-(+)-Fenchone + NADPH + H+ (R09985, EC 1.1.1.322)
* (+)-Thujan-3-ol + NADP+ <=> (+)-Thujan-3-one + NADPH + H+ (R09987, EC 1.1.1.323)
* L-threo-7,8-Dihydrobiopterin + NADP+ <=> Sepiapterin + NADPH + H+ (R09989, EC 1.1.1.325)
* L-threo-Tetrahydrobiopterin + 2 NADP+ <=> 6-Pyruvoyltetrahydropterin + 2 NADPH + 2 H+ (R09990, EC 1.1.1.325)
* (Z)-2-Methylbutanal oxime + NADPH + H+ + Oxygen <=> (2R)-2-Hydroxy-2-methylbutanenitrile + NADP+ + 2 H2O (R10036)
* (Z)-2-Methylpropanal oxime + NADPH + H+ + Oxygen <=> Acetone cyanohydrin + NADP+ + 2 H2O (R10038)
* [(1R)-2,2,3-Trimethyl-5-oxocyclopent-3-enyl]acetyl-CoA + Oxygen + NADPH + H+ <=> [(2R)-3,3,4-Trimethyl-6-oxo-3,6-dihydro-1H-pyran-2-yl]acetyl-CoA + NADP+ + H2O (R10044, EC 1.14.13.160)
* (+)-Camphor + NADPH + H+ + Oxygen <=> (+)-6-exo-Hydroxycamphor + NADP+ + H2O (R10045, EC 1.14.13.161)
* L-Tyrosine + 2 NADP+ + 2 Iodide <=> 3,5-Diiodo-L-tyrosine + 2 NADPH (R10059, EC 1.21.1.1)
* Magnesium protoporphyrin monomethyl ester + 3 NADPH + 3 H+ + 3 Oxygen <=> Divinylprotochlorophyllide + 3 NADP+ + 5 H2O (R10068, EC 1.14.13.81)
* (11R)-Dihydroartemisinic aldehyde + NADP+ <=> Artemisinic aldehyde + NADPH + H+ (R10075, EC 1.3.1.92)
* Chlorophyllide + 2 Oxygen + 2 NADPH + 2 H+ <=> Chlorophyllide b + 3 H2O + 2 NADP+ (R10080, EC 1.14.13.122)
* Long-chain acyl-CoA + 2 NADPH + 2 H+ <=> Long-chain alcohol + 2 NADP+ + CoA (R10104, EC 1.2.1.84)
* 4-Oxo-1-(3-pyridyl)-1-butanone + NADP+ + H2O <=> 3-Succinoylpyridine + NADPH + H+ (R10105, EC 1.2.1.83)
* Ecgonine methyl ester + NADP+ <=> Ecgonone methyl ester + NADPH + H+ (R10114, EC 1.1.1.334)
* 3-Ketoglutaryl-[acp] methyl ester + NADPH + H+ <=> 3-Hydroxyglutaryl-[acp] methyl ester + NADP+ (R10116, EC 1.1.1.100)
* Enoylglutaryl-[acp] methyl ester + NADPH + H+ <=> Glutaryl-[acp] methyl ester + NADP+ (R10118, EC 1.3.1.10)
* 3-Ketopimeloyl-[acp] methyl ester + NADPH + H+ <=> 3-Hydroxypimeloyl-[acp] methyl ester + NADP+ (R10120, EC 1.1.1.100)
* Enoylpimeloyl-[acp] methyl ester + NADPH + H+ <=> Pimeloyl-[acyl-carrier protein] methyl ester + NADP+ (R10122, EC 1.3.1.10)
* Biotin sulfoxide + NADPH + H+ <=> Biotin + NADP+ + H2O (R10127, EC 1.-.-.-)
* 2-Deoxy-scyllo-inosamine + NADP+ <=> 3-Amino-2,3-dideoxy-scyllo-inosose + NADPH + H+ (R10130, EC 1.1.1.329)
* 3,3'-Bipyridine-2,2',5,5',6,6'-hexol + NADP+ <=> Blue pigment + NADPH + H+ (R10132, EC 1.1.1.328)
* 1-Deoxy-11-oxopentalenate + NADPH + H+ + Oxygen <=> Pentalenolactone D + NADP+ + H2O (R10154, EC 1.14.13.170)
* 1-Deoxy-11-oxopentalenate + NADPH + H+ + Oxygen <=> Neopentalenolactone D + NADP+ + H2O (R10155, EC 1.14.13.171)
* 2 Reduced adrenal ferredoxin + NADP+ + H+ <=> 2 Oxidized adrenal ferredoxin + NADPH (R10159, EC 1.18.1.2, 1.18.1.6)
* Indolepyruvate + NADPH + H+ + Oxygen <=> Indole-3-acetate + NADP+ + H2O + CO2 (R10181, EC 1.14.13.168)
* C30 Botryococcene + NADP+ + Diphosphate <=> Presqualene diphosphate + NADPH + H+ (R10194, EC 1.3.1.97)
* Lariciresinol + NADP+ <=> (+)-Pinoresinol + NADPH + H+ (R10225, EC 1.23.1.1)
* Secoisolariciresinol + NADP+ <=> Lariciresinol + NADPH + H+ (R10226, EC 1.23.1.2)
* (-)-Lariciresinol + NADP+ <=> (-)-Pinoresinol + NADPH + H+ (R10227, EC 1.23.1.3)
* (+)-Secoisolariciresinol + NADP+ <=> (-)-Lariciresinol + NADPH + H+ (R10228, EC 1.23.1.4)
* Agroclavine + NADP+ <=> 6,8-Dimethyl-6,7,8,9-tetradehydroergoline + NADPH + H+ (R10229, EC 1.5.1.46)
* 5alpha-Androstane-3,17-dione + NADP+ <=> Androstenedione + NADPH + H+ (R10242, EC 1.3.1.22)
* Coniferyl acetate + NADPH + H+ <=> Eugenol + NADP+ + Acetate (R10248, EC 1.1.1.318)
* Coumaryl acetate + NADPH + H+ <=> Chavicol + NADP+ + Acetate (R10249, EC 1.1.1.318)
* ADP + (6S)-6beta-Hydroxy-1,4,5,6-tetrahydronicotinamide-adenine dinucleotide phosphate <=> AMP + Orthophosphate + NADPH (R10268, EC 4.2.1.136)
* ATP + (6S)-6beta-Hydroxy-1,4,5,6-tetrahydronicotinamide-adenine dinucleotide phosphate <=> ADP + Orthophosphate + NADPH (R10288, EC 4.2.1.93)
* Coumaryl acetate + NADPH + H+ <=> Isochavicol + Acetate + NADP+ (R10289, EC 1.1.1.319)
* (1'S)-Averantin + NADP+ <=> Norsolorinic acid + NADPH + H+ (R10309, EC 1.1.1.349)
* 2,3-Bis-(O-phytanyl)-sn-glycerol 1-phosphate + 8 NADP+ <=> 2,3-Bis-(O-geranylgeranyl)-sn-glycerol 1-phosphate + 8 NADPH + 8 H+ (R10326, EC 1.3.1.101)
* 3-Geranylgeranylindole + Oxygen + NADPH + H+ <=> 10,11-Epoxy-3-geranylgeranylindole + NADP+ + H2O (R10350, EC 1.14.13.-)
* Emindole SB + Oxygen + NADPH + H+ <=> 14,15-Epoxyemindole SB + NADP+ + H2O (R10351, EC 1.14.13.-)
* Paspaline B + NADPH + H+ + Oxygen <=> 12-Demethyl-11,12-dehydropaspaline + NADP+ + H2O + Formate (R10356, EC 1.14.13.-)
